OPC 3911
Homo sapiens, Comparative Toxicogenomics Database, MeSH C060853

Effects on cell and tissue processes:
- OPC 3911 promotes the reaction [8-Bromo Cyclic Adenosine Monophosphate results in increased lipid catabolic process], in Adipocytes (PMID 16077714)
